ART4: innate immunity interactions
Curated in InnateDB. Organism: Homo sapiens.

ART4 interacts with EGR1 (physical association; ART4 dna). chromatin immunoprecipitation assay, prostate cancer cell line, PMID 19032775